E. coli Central Carbon Metabolism (KiMoSys model) (part 1 of 2)

Publication: PMID XXX

Compartments: default (size 1)

Species
- ACEex: initial 2.31067e-10; KEGG C00033
- AcCoA: initial 0.562734; KEGG C00024
- AcP: initial 0.0323906; KEGG C00227
- AceK: initial 0.000948735; KEGG eco:b4016
- Acs: initial 0.00169388; KEGG eco:b4069
- CS: initial 0.0110791; KEGG eco:b0720
- E4P: initial 0.0203329; KEGG C00279
- EIIAP: initial 0.0199615; KEGG eco:b2417
- F6P: initial 0.540247; KEGG C05345
- FBP: initial 0.0423103; KEGG C05378
- FUM: initial 0.0447042; KEGG C00122
- Fba: initial 0.147204; KEGG eco:b2925
- Fbp: initial 0.00496789; KEGG eco:b4232
- Fum: initial 0.0209192; KEGG eco:b1612; KEGG eco:b1611; KEGG eco:b4122
- G6P: initial 0.381794; KEGG C00668
- GAP: initial 0.124568; KEGG C00118
- GAPDH: initial 0.12201; KEGG eco:b1779
- GLC: initial 0.0066518; KEGG C00267
- GLCex: initial 22.2222; KEGG C00267
- GLCfeed: initial 0; KEGG C00267
- GOX: initial 0.000122014; KEGG C00048
- Glk: initial 0.00767634; KEGG eco:b2388
- ICDH: initial 0.0131011; KEGG eco:b1136
- ICDHP: initial 0.0678716; KEGG eco:b1136
- ICIT: initial 0.580798; KEGG C00311
- Icl: initial 0.055171; KEGG eco:aceA
- KDPG: initial 0.346004; KEGG C04442
- MAL: initial 0.359571; KEGG C00149
- MDH: initial 0.0129949; KEGG eco:b3236
- MS: initial 0.0170511; KEGG eco:b4014
- Mez: initial 0.00500287; KEGG eco:b2463
- OAA: initial 0.00417632; KEGG C00036
- PDH: initial 0.00396405; KEGG eco:b0115; KEGG eco:b0116; KEGG eco:b0114
- PEP: initial 1.14494; KEGG C00074
- PYR: initial 0.162307; KEGG C00022
- Pck: initial 0.0260239; KEGG eco:b3403
- Pfk: initial 0.00696066; KEGG eco:b3916
- Ppc: initial 0.00493014; KEGG eco:b3956
- Pps: initial 0.04297; KEGG eco:b1702
- Pyk: initial 0.0234425; KEGG eco:b1676
- R5P: initial 0.149391; KEGG C00117
- RU5P: initial 0.32639; KEGG C00199
- S7P: initial 0.126748; KEGG C05382
- SDH: initial 0.142305; KEGG eco:b0724; KEGG eco:b0723
- SUC: initial 0.0898954; KEGG C00042
- X: initial 0.011
- X5P: initial 0.377599; KEGG C00231
- aKG: initial 6.52059e-05; KEGG C00026
- aKGDH: initial 0.0058047; KEGG eco:b0726; KEGG eco:b0727
- cAMP: initial 0.429733; KEGG C00575
- sixPG: initial 0.313433; KEGG C00345
- sixPGL: initial 0.010425; KEGG C01236

Reactions
1. vBM_AcCoA: AcCoA => (nothing)
   rate = default * Function_for_vBM_AcCoA(AcCoA, alphaACE, alphaGLC, default, kBM_ACE_AcCoA, kBM_GLC_AcCoA)
2. vBM_E4P: E4P => (nothing)
   rate = default * Function_for_vBM_E4P(E4P, alphaACE, alphaGLC, default, kBM_ACE_E4P, kBM_GLC_E4P)
3. vBM_F6P: F6P => (nothing)
   rate = default * Function_for_vBM_F6P(F6P, alphaACE, alphaGLC, default, kBM_ACE_F6P, kBM_GLC_F6P)
4. vBM_FUM: FUM => (nothing)
   rate = default * Function_for_vBM_FUM(FUM, alphaACE, alphaGLC, default, kBM_ACE_FUM, kBM_GLC_FUM)
5. vBM_G6P: G6P => (nothing)
   rate = default * Function_for_vBM_G6P(G6P, alphaACE, alphaGLC, default, kBM_ACE_G6P, kBM_GLC_G6P)
6. vBM_GAP: GAP => (nothing)
   rate = default * Function_for_vBM_GAP(GAP, alphaACE, alphaGLC, default, kBM_ACE_GAP, kBM_GLC_GAP)
7. vBM_OAA: OAA => (nothing)
   rate = default * Function_for_vBM_OAA(OAA, alphaACE, alphaGLC, default, kBM_ACE_OAA, kBM_GLC_OAA)
8. vBM_PEP: PEP => (nothing)
   rate = default * Function_for_vBM_PEP(PEP, alphaACE, alphaGLC, default, kBM_ACE_PEP, kBM_GLC_PEP)
9. vBM_PYR: PYR => (nothing)
   rate = default * Function_for_vBM_PYR(PYR, alphaACE, alphaGLC, default, kBM_ACE_PYR, kBM_GLC_PYR)
10. vBM_R5P: R5P => (nothing)
   rate = default * Function_for_vBM_R5P(R5P, alphaACE, alphaGLC, default, kBM_ACE_R5P, kBM_GLC_R5P)
11. vBM_SUC: SUC => (nothing)
   rate = default * Function_for_vBM_SUC(SUC, alphaACE, alphaGLC, default, kBM_ACE_SUC, kBM_GLC_SUC)
12. vBM_aKG: aKG => (nothing)
   rate = default * Function_for_vBM_aKG(aKG, alphaACE, alphaGLC, default, kBM_ACE_aKG, kBM_GLC_aKG)
13. vD_6PG: sixPG => (nothing)
   rate = default * Function_for_vD_6PG(default, mu, sixPG)
14. vD_6PGL: sixPGL => (nothing)
   rate = default * Function_for_vD_6PGL(default, mu, sixPGL)
15. vD_ACEex: ACEex => (nothing)
   rate = default * Function_for_vD_ACEex(ACEex, D, default)
16. vD_AcCoA: AcCoA => (nothing)
   rate = default * Function_for_vD_AcCoA(AcCoA, default, mu)
17. vD_AcP: AcP => (nothing)
   rate = default * Function_for_vD_AcP(AcP, default, mu)
18. vD_AceK: AceK => (nothing)
   rate = default * Function_for_vD_AceK(AceK, default, kdegr, mu)
19. vD_Acs: Acs => (nothing)
   rate = default * Function_for_vD_Acs(Acs, default, kdegr, mu)
20. vD_CS: CS => (nothing)
   rate = default * Function_for_vD_CS(CS, default, kdegr, mu)
21. vD_E4P: E4P => (nothing)
   rate = default * Function_for_vD_E4P(E4P, default, mu)
22. vD_F6P: F6P => (nothing)
   rate = default * Function_for_vD_F6P(F6P, default, mu)
23. vD_FBP: FBP => (nothing)
   rate = default * Function_for_vD_FBP(FBP, default, mu)
24. vD_FUM: FUM => (nothing)
   rate = default * Function_for_vD_FUM(FUM, default, mu)
25. vD_Fba: Fba => (nothing)
   rate = default * Function_for_vD_Fba(Fba, default, kdegr, mu)
26. vD_Fbp: Fbp => (nothing)
   rate = default * Function_for_vD_Fbp(Fbp, default, kdegr, mu)
27. vD_Fum: Fum => (nothing)
   rate = default * Function_for_vD_Fum(Fum, default, kdegr, mu)
28. vD_G6P: G6P => (nothing)
   rate = default * Function_for_vD_G6P(G6P, default, mu)
29. vD_GAP: GAP => (nothing)
   rate = default * Function_for_vD_GAP(GAP, default, mu)
30. vD_GAPDH: GAPDH => (nothing)
   rate = default * Function_for_vD_GAPDH(GAPDH, default, kdegr, mu)
31. vD_GLC: GLC => (nothing)
   rate = default * Function_for_vD_GLC(GLC, default, mu)
32. vD_GLCex: GLCex => (nothing)
   rate = default * Function_for_vD_GLCex(D, GLCex, default)
33. vD_GLCfeed: GLCfeed => (nothing)
   rate = default * Function_for_vD_GLCfeed(D, GLCfeed, default)
34. vD_GOX: GOX => (nothing)
   rate = default * Function_for_vD_GOX(GOX, default, mu)
35. vD_Glk: Glk => (nothing)
   rate = default * Function_for_vD_Glk(Glk, default, kdegr, mu)
36. vD_ICDH: ICDH => (nothing)
   rate = default * Function_for_vD_ICDH(ICDH, default, kdegr, mu)
37. vD_ICDHP: ICDHP => (nothing)
   rate = default * Function_for_vD_ICDHP(ICDHP, default, kdegr, mu)
38. vD_ICIT: ICIT => (nothing)
   rate = default * Function_for_vD_ICIT(ICIT, default, mu)
39. vD_Icl: Icl => (nothing)
   rate = default * Function_for_vD_Icl(Icl, default, kdegr, mu)
40. vD_KDPG: KDPG => (nothing)
   rate = default * Function_for_vD_KDPG(KDPG, default, mu)
41. vD_MAL: MAL => (nothing)
   rate = default * Function_for_vD_MAL(MAL, default, mu)
42. vD_MDH: MDH => (nothing)
   rate = default * Function_for_vD_MDH(MDH, default, kdegr, mu)
43. vD_MS: MS => (nothing)
   rate = default * Function_for_vD_MS(MS, default, kdegr, mu)
44. vD_Mez: Mez => (nothing)
   rate = default * Function_for_vD_Mez(Mez, default, kdegr, mu)
45. vD_OAA: OAA => (nothing)
   rate = default * Function_for_vD_OAA(OAA, default, mu)
46. vD_PDH: PDH => (nothing)
   rate = default * Function_for_vD_PDH(PDH, default, kdegr, mu)
47. vD_PEP: PEP => (nothing)
   rate = default * Function_for_vD_PEP(PEP, default, mu)
48. vD_PYR: PYR => (nothing)
   rate = default * Function_for_vD_PYR(PYR, default, mu)
49. vD_Pck: Pck => (nothing)
   rate = default * Function_for_vD_Pck(Pck, default, kdegr, mu)
50. vD_Pfk: Pfk => (nothing)
   rate = default * Function_for_vD_Pfk(Pfk, default, kdegr, mu)
51. vD_Ppc: Ppc => (nothing)
   rate = default * Function_for_vD_Ppc(Ppc, default, kdegr, mu)
52. vD_Pps: Pps => (nothing)
   rate = default * Function_for_vD_Pps(Pps, default, kdegr, mu)
53. vD_Pyk: Pyk => (nothing)
   rate = default * Function_for_vD_Pyk(Pyk, default, kdegr, mu)
54. vD_R5P: R5P => (nothing)
   rate = default * Function_for_vD_R5P(R5P, default, mu)
55. vD_RU5P: RU5P => (nothing)
   rate = default * Function_for_vD_RU5P(RU5P, default, mu)
56. vD_S7P: S7P => (nothing)
   rate = default * Function_for_vD_S7P(S7P, default, mu)
57. vD_SDH: SDH => (nothing)
   rate = default * Function_for_vD_SDH(SDH, default, kdegr, mu)
58. vD_SUC: SUC => (nothing)
   rate = default * Function_for_vD_SUC(SUC, default, mu)
59. vD_X: X => (nothing)
   rate = default * Function_for_vD_X(D, X, default)
60. vD_X5P: X5P => (nothing)
   rate = default * Function_for_vD_X5P(X5P, default, mu)
61. vD_aKG: aKG => (nothing)
   rate = default * Function_for_vD_aKG(aKG, default, mu)
62. vD_aKGDH: aKGDH => (nothing)
   rate = default * Function_for_vD_aKGDH(aKGDH, default, kdegr, mu)
63. vD_cAMP: cAMP => (nothing)
   rate = default * Function_for_vD_cAMP(cAMP, default, mu)
64. vE_6PGDH: sixPG <=> RU5P
   rate = default * Function_for_vE_6PGDH(ATP, K6PGDH_6PG, K6PGDH_ATP_inh, K6PGDH_NADP, K6PGDH_NADPH_inh, NADP, NADPH, default, sixPG, v6PGDH_max)
   KEGG R01528
65. vE_AceKki: ICDH <=> ICDHP
   modifiers: PYR (lowers the rate), aKG (lowers the rate), GOX (lowers the rate), ICIT (lowers the rate), GAP (lowers the rate), PEP (lowers the rate), OAA (lowers the rate), AceK (raises the rate)
   rate = default * Function_for_vE_AceKki(AceK, GAP, GOX, ICDH, ICIT, KAceK_3PG, KAceK_GOX, KAceK_ICDH, KAceK_ICIT, KAceK_OAA, KAceK_PEP, KAceK_PYR, KAceK_aKG, LAceK, OAA, PEP, PYR, aKG, default, kAceKki_cat, nAceK)
   KEGG R04401
66. vE_AceKph: ICDHP <=> ICDH
   modifiers: aKG (raises the rate), GAP (raises the rate), PEP (raises the rate), PYR (raises the rate), OAA (raises the rate), AceK (raises the rate)
   rate = default * Function_for_vE_AceKph(AceK, GAP, ICDHP, KAceK_3PG, KAceK_ICDHP, KAceK_OAA, KAceK_PEP, KAceK_PYR, KAceK_aKG, LAceK, OAA, PEP, PYR, aKG, default, kAceKph_cat, nAceK)
   KEGG R04401
67. vE_Ack: AcP => (nothing)
   modifier: ACEex
   rate = default * Function_for_vE_Ack(ACEex, ADP, ATP, AcP, KAck_ACE_m, KAck_ADP_m, KAck_ATP_m, KAck_AcP_m, KAck_eq, default, vAck_max)
   KEGG R00315
68. vE_Ack_medium: (nothing) => ACEex
   modifiers: X (raises the rate), AcP (raises the rate)
   rate = default * Function_for_vE_Ack_medium(ACEex, ADP, ATP, AcP, KAck_ACE_m, KAck_ADP_m, KAck_ATP_m, KAck_AcP_m, KAck_eq, X, default, rho, vAck_max)
   KEGG R00315
69. vE_Acs: (nothing) => AcCoA
   modifiers: ACEex (raises the rate), Acs (raises the rate)
   rate = default * Function_for_vE_Acs(ACEex, Acs, KAcs_ACE, default, kAcs_cat)
   KEGG R00235
70. vE_Acs_medium: ACEex => (nothing)
   modifiers: X (raises the rate), Acs (raises the rate)
   rate = default * Function_for_vE_Acs_medium(ACEex, Acs, KAcs_ACE, X, default, kAcs_cat, rho)
   KEGG R00235
71. vE_CS: OAA + AcCoA <=> ICIT
   modifiers: aKG (lowers the rate), CS (raises the rate)
   rate = default * Function_for_vE_CS(AcCoA, CS, KCS_AcCoA, KCS_OAA, KCS_OAA_AcCoA, KCS_aKG, OAA, aKG, default, kCS_cat)
   KEGG R00351
72. vE_Cya: (nothing) => cAMP
   modifier: EIIAP (raises the rate)
   rate = default * Function_for_vE_Cya(EIIAP, KCya_EIIAP, default, vCya_max)
   KEGG R00089
73. vE_Eda: KDPG <=> PYR + GAP
   rate = default * Function_for_vE_Eda(GAP, KDPG, KEda_GAP_m, KEda_KDPG_m, KEda_PYR_m, KEda_eq, PYR, QEda_pH, default, vEda_max)
   KEGG R05605
74. vE_Edd: sixPG <=> KDPG
   rate = default * Function_for_vE_Edd(KDPG, KEdd_6PG_m, KEdd_KDPG_m, KEdd_eq, QEdd_pH, default, sixPG, vEdd_max)
   KEGG R02036
75. vE_Fba: FBP <=> 2 GAP
   modifier: Fba (raises the rate)
   rate = default * Function_for_vE_Fba(FBP, Fba, GAP, KFba_DHAP, KFba_FBP, KFba_GAP, KFba_GAP_inh, KFba_eq, VFba_blf, default, kFba_cat)
   KEGG R01068
76. vE_Fbp: FBP <=> F6P
   modifiers: PEP (raises the rate), Fbp (raises the rate)
   rate = default * Function_for_vE_Fbp(FBP, Fbp, KFbp_FBP, KFbp_PEP, LFbp, PEP, default, kFbp_cat, nFbp)
   KEGG R00762
77. vE_Fum: FUM <=> MAL
   rate = default * Function_for_vE_Fum(FUM, KFum_FUM_m, KFum_eq, MAL, default, vFum1_max, vFum2_max)
   KEGG R01082
78. vE_G6PDH: G6P <=> sixPGL
   rate = default * Function_for_vE_G6PDH(G6P, KG6PDH_G6P, KG6PDH_NADP, KG6PDH_NADPH_g6pinh, KG6PDH_NADPH_nadpinh, NADP, NADPH, default, vG6PDH_max)
   KEGG R00835
79. vE_GAPDH: GAP <=> PEP
   modifier: GAPDH (raises the rate)
   rate = default * Function_for_vE_GAPDH(GAP, GAPDH, KGAPDH_GAP, KGAPDH_NAD, KGAPDH_NADH, KGAPDH_PGP, KGAPDH_eq, NAD, NADH, PEP, default, kGAPDH_cat)
   KEGG R01061
80. vE_Glk: GLC <=> G6P
   modifier: Glk (raises the rate)
   rate = default * Function_for_vE_Glk(ATP, G6P, GLC, Glk, KGlk_ATP_m, KGlk_G6P_i, KGlk_GLC_m, default, kGlk_cat)
   KEGG R00299
81. vE_ICDH: ICIT <=> aKG
   modifiers: PEP (lowers the rate), ICDH (raises the rate)
   rate = default * Function_for_vE_ICDH(ICDH, ICIT, KICDH_ICIT, KICDH_PEP, LICDH, PEP, default, kICDH_cat, nICDH)
   KEGG R00267
82. vE_Icl: ICIT <=> GOX + SUC
   modifiers: GAP (lowers the rate), aKG (lowers the rate), PEP (lowers the rate), Icl (raises the rate)
   rate = default * Function_for_vE_Icl(GAP, ICIT, Icl, KIcl_3PG, KIcl_ICIT, KIcl_PEP, KIcl_aKG, LIcl, PEP, aKG, default, kIcl_cat, nIcl)
   KEGG R00479
83. vE_MDH: MAL <=> OAA
   rate = default * Function_for_vE_MDH(KMDH_MAL_I, KMDH_MAL_m, KMDH_NADH_I, KMDH_NADH_m, KMDH_NAD_I, KMDH_NAD_II, KMDH_NAD_m, KMDH_OAA_I, KMDH_OAA_II, KMDH_OAA_m, KMDH_eq, MAL, NAD, NADH, OAA, default, vMDH1_max, vMDH2_max)
   KEGG R00342
84. vE_MS: GOX + AcCoA <=> MAL
   modifier: MS (raises the rate)
   rate = default * Function_for_vE_MS(AcCoA, GOX, KMS_AcCoA, KMS_GOX, KMS_GOX_AcCoA, MS, default, kMS_cat)
   KEGG R00472
85. vE_Mez: MAL <=> PYR
   modifiers: Mez (raises the rate), AcCoA (lowers the rate), cAMP (lowers the rate)
   rate = default * Function_for_vE_Mez(AcCoA, KMez_AcCoA, KMez_MAL, KMez_cAMP, LMez, MAL, Mez, cAMP, default, kMez_cat, nMez)
   KEGG R00216
86. vE_PDH: PYR <=> AcCoA
   modifier: PDH (raises the rate)
   rate = default * Function_for_vE_PDH(AcCoA, CoA, KPDH_AcCoA_m, KPDH_CoA_m, KPDH_NADH_m, KPDH_NAD_m, KPDH_PYR_m, KPDH_i, NAD, NADH, PDH, PYR, default, kPDH_cat)
   KEGG R00209
87. vE_Pck: OAA <=> PEP
   modifier: Pck (raises the rate)
   rate = default * Function_for_vE_Pck(ADP, ATP, KPck_ADP_i, KPck_ATP_I, KPck_ATP_i, KPck_OAA, KPck_OAA_I, KPck_PEP, KPck_PEP_i, OAA, PEP, Pck, default, kPck_cat)
   KEGG R00341
88. vE_Pfk: F6P <=> FBP
   modifier: Pfk (raises the rate)
   rate = default * Function_for_vE_Pfk(A, ADP, ATP, B, F6P, KPfk_ADP_c, KPfk_ATP_s, KPfk_F6P_s, LPfk, Pfk, default, kPfk_cat, nPfk)
   KEGG R00756
89. vE_Pgi: G6P <=> F6P
   modifier: sixPG (lowers the rate)
   rate = default * Function_for_vE_Pgi(F6P, G6P, KPgi_F6P, KPgi_F6P_6pginh, KPgi_G6P, KPgi_G6P_6pginh, KPgi_eq, default, sixPG, vPgi_max)
   KEGG R00771
90. vE_Pgl: sixPGL <=> sixPG
   rate = default * Function_for_vE_Pgl(H, KPgl_6PGL_m, KPgl_6PG_m, KPgl_eq, KPgl_h1, KPgl_h2, default, sixPG, sixPGL, vPgl_max)
   KEGG R02035
91. vE_Ppc: PEP <=> OAA
   modifiers: FBP (raises the rate), Ppc (raises the rate)
   rate = default * Function_for_vE_Ppc(FBP, KPpc_FBP, KPpc_PEP, LPpc, PEP, Ppc, default, kPpc_cat, nPpc)
   KEGG R00345
92. vE_Pps: PYR <=> PEP
   modifier: Pps (raises the rate)
   rate = default * Function_for_vE_Pps(KPps_PEP, KPps_PYR, LPps, PEP, PYR, Pps, default, kPps_cat, nPps)
   KEGG R00199
93. vE_Pta: AcCoA <=> AcP
   rate = default * Function_for_vE_Pta(AcCoA, AcP, CoA, KPta_AcCoA_i, KPta_AcP_i, KPta_AcP_m, KPta_CoA_i, KPta_Pi_i, KPta_Pi_m, KPta_eq, Pi, default, vPta_max)
   KEGG R00230
94. vE_Pyk: PEP <=> PYR
   modifiers: Pyk (raises the rate), FBP (raises the rate)
   rate = default * Function_for_vE_Pyk(ADP, AMP, ATP, FBP, KPyk_ADP, KPyk_AMP, KPyk_ATP, KPyk_FBP, KPyk_PEP, LPyk, PEP, Pyk, default, kPyk_cat, nPyk)
   KEGG R00200
95. vE_R5PI: RU5P <=> R5P
   rate = default * Function_for_vE_R5PI(KR5PI_eq, R5P, RU5P, default, vR5PI_max)
   KEGG R01056
96. vE_Ru5P: RU5P <=> X5P
   rate = default * Function_for_vE_Ru5P(KRu5P_eq, RU5P, X5P, default, vRu5P_max)
   KEGG R01529
97. vE_SDH: SUC <=> FUM
   rate = default * Function_for_vE_SDH(FUM, KSDH_SUC_m, KSDH_eq, SUC, default, vSDH1_max, vSDH2_max)
   KEGG R02164
98. vE_Tal: GAP + S7P <=> E4P + F6P
   rate = default * Function_for_vE_Tal(E4P, F6P, GAP, KTal_eq, S7P, default, vTal_max)
   KEGG R08575
99. vE_TktA: X5P + R5P <=> S7P + GAP
   rate = default * Function_for_vE_TktA(GAP, KTktA_eq, R5P, S7P, X5P, default, vTktA_max)
   KEGG R01641
100. vE_TktB: E4P + X5P <=> GAP + F6P
   rate = default * Function_for_vE_TktB(E4P, F6P, GAP, KTktB_eq, X5P, default, vTktB_max)
   KEGG R01067
101. vE_aKGDH: aKG <=> SUC
   modifier: aKGDH (raises the rate)
   rate = default * Function_for_vE_aKGDH(CoA, KaKGDH_CoA_m, KaKGDH_NADH_I, KaKGDH_NAD_m, KaKGDH_SUC_I, KaKGDH_Z, KaKGDH_aKG_I, KaKGDH_aKG_m, NAD, NADH, SUC, aKG, aKGDH, default, kaKGDH_cat)
   KEGG R01700, KEGG R02570
102. vE_cAMPdegr: cAMP => (nothing)
   rate = default * Function_for_vE_cAMPdegr(KcAMPdegr_cAMP, cAMP, default, vcAMPdegr_max)
103. vG_aceA: (nothing) => Icl
   modifiers: GOX, PYR
   rate = default * Function_for_vG_aceA(Cra, CrpcAMP, GOX, IclRtotal, KaceBAK_Cra, KaceBAK_Crp, KaceBAK_DNA, KaceBAK_GOX, KaceBAK_PYR, KaceBAK_PYRprime, LaceBAK, PYR, aceBAK_DNA, default, kaceBAK_cat_IclR, kexpr, mu, vaceBAK_Cra_bound, vaceBAK_Cra_unbound, vaceBAK_Crp_bound, vaceBAK_Crp_unbound)
104. vG_aceB: (nothing) => MS
   modifiers: GOX, PYR
   rate = default * Function_for_vG_aceB(Cra, CrpcAMP, Factor_aceB, GOX, IclRtotal, KaceBAK_Cra, KaceBAK_Crp, KaceBAK_DNA, KaceBAK_GOX, KaceBAK_PYR, KaceBAK_PYRprime, LaceBAK, PYR, aceBAK_DNA, default, kaceBAK_cat_IclR, kexpr, mu, vaceBAK_Cra_bound, vaceBAK_Cra_unbound, vaceBAK_Crp_bound, vaceBAK_Crp_unbound)
105. vG_aceK: (nothing) => AceK
   modifiers: GOX, PYR
   rate = default * Function_for_vG_aceK(Cra, CrpcAMP, Factor_aceK, GOX, IclRtotal, KaceBAK_Cra, KaceBAK_Crp, KaceBAK_DNA, KaceBAK_GOX, KaceBAK_PYR, KaceBAK_PYRprime, LaceBAK, PYR, aceBAK_DNA, default, kaceBAK_cat_IclR, kexpr, mu, vaceBAK_Cra_bound, vaceBAK_Cra_unbound, vaceBAK_Crp_bound, vaceBAK_Crp_unbound)
106. vG_acs: (nothing) => Acs
   rate = default * Function_for_vG_acs(CrpcAMP, Kacs_Crp, default, kexpr, mu, nacs, vacs_Crp_bound, vacs_Crp_unbound)
107. vG_fbaA: (nothing) => Fba
   rate = default * Function_for_vG_fbaA(Cra, CrpcAMP, KfbaA_Cra, KfbaA_Crp, default, kexpr, mu, vfbaA_Cra_bound, vfbaA_Cra_unbound, vfbaA_Crp_bound, vfbaA_Crp_unbound)
108. vG_fbp: (nothing) => Fbp
   rate = default * Function_for_vG_fbp(Cra, Kfbp_Cra, default, kexpr, mu, vfbp_Cra_bound, vfbp_Cra_unbound)
109. vG_fumABC: (nothing) => Fum
   rate = default * Function_for_vG_fumABC(CrpcAMP, KfumABC_Crp, default, kexpr, mu, nfumABC, vfumABC_Crp_bound, vfumABC_Crp_unbound)
110. vG_gapA: (nothing) => GAPDH
   rate = default * Function_for_vG_gapA(Cra, CrpcAMP, KgapA_Cra, KgapA_Crp, default, kexpr, mu, vgapA_Cra_bound, vgapA_Cra_unbound, vgapA_Crp_bound, vgapA_Crp_unbound)
111. vG_glk: (nothing) => Glk
   rate = default * Function_for_vG_glk(Cra, Kglk_Cra, default, kexpr, mu, vglk_Cra_bound, vglk_Cra_unbound)
112. vG_gltA: (nothing) => CS
   rate = default * Function_for_vG_gltA(CrpcAMP, KgltA_Crp, default, kexpr, mu, ngltA, vgltA_Crp_bound, vgltA_Crp_unbound)
113. vG_icdA: (nothing) => ICDH
   rate = default * Function_for_vG_icdA(Cra, KicdA_Cra, default, kexpr, mu, vicdA_Cra_bound, vicdA_Cra_unbound)
114. vG_maeB: (nothing) => Mez
   rate = default * Function_for_vG_maeB(SS_Mez, default, kdegr, mu)
115. vG_mdh: (nothing) => MDH
   rate = default * Function_for_vG_mdh(CrpcAMP, Kmdh_Crp, default, kexpr, mu, vmdh_Crp_bound, vmdh_Crp_unbound)
116. vG_pckA: (nothing) => Pck
   rate = default * Function_for_vG_pckA(Cra, KpckA_Cra, default, kexpr, mu, vpckA_Cra_bound, vpckA_Cra_unbound)
117. vG_pdh: (nothing) => PDH
   rate = default * Function_for_vG_pdh(Kpdh_PdhR, PdhR, default, kexpr, mu, vpdh_PdhR_bound, vpdh_PdhR_unbound)
118. vG_pfkA: (nothing) => Pfk
   rate = default * Function_for_vG_pfkA(Cra, KpfkA_Cra, default, kexpr, mu, vpfkA_Cra_bound, vpfkA_Cra_unbound)
119. vG_ppc: (nothing) => Ppc
   rate = default * Function_for_vG_ppc(SS_Ppc, default, kdegr, mu)
120. vG_ppsA: (nothing) => Pps
   rate = default * Function_for_vG_ppsA(Cra, KppsA_Cra, default, kexpr, mu, vppsA_Cra_bound, vppsA_Cra_unbound)
121. vG_pykF: (nothing) => Pyk
   rate = default * Function_for_vG_pykF(Cra, KpykF_Cra, default, kexpr, mu, vpykF_Cra_bound, vpykF_Cra_unbound)
122. vG_sdhCDAB: (nothing) => SDH
   rate = default * Function_for_vG_sdhCDAB(CrpcAMP, KsdhCDAB_Crp, default, kexpr, mu, nsdhCDAB, vsdhCDAB_Crp_bound, vsdhCDAB_Crp_unbound)
123. vG_sucAB: (nothing) => aKGDH
   rate = default * Function_for_vG_sucAB(CrpcAMP, KsucAB_Crp, default, kexpr, mu, nsucAB, vsucAB_Crp_bound, vsucAB_Crp_unbound)
124. vNonPTS: (nothing) => GLC
   modifier: GLCex (raises the rate)
   rate = default * Function_for_vNonPTS(EIIA, GLCex, KNonPTS_I, KNonPTS_S, default, vNonPTS_max)
125. vNonPTS_medium: GLCex => (nothing)
   modifier: X (raises the rate)
   rate = default * Function_for_vNonPTS_medium(EIIA, GLCex, KNonPTS_I, KNonPTS_S, X, default, rho, vNonPTS_max)
126. vPTS1: PEP <=> EIIAP + PYR
   rate = default * Function_for_vPTS1(EIIA, EIIAP, PEP, PYR, default, kPTS1, kmPTS1)
127. vPTS4: EIIAP <=> G6P
   modifier: GLCex (raises the rate)
   rate = default * Function_for_vPTS4(EIIAP, GLCex, KPTS_EIIA, KPTS_GLC, default, vPTS4_max)
128. vPTS4_medium: GLCex => (nothing)
   modifiers: X (raises the rate), EIIAP (raises the rate)
   rate = default * Function_for_vPTS4_medium(EIIAP, GLCex, KPTS_EIIA, KPTS_GLC, X, default, rho, vPTS4_max)
129. vgrowth: (nothing) => X
   rate = default * Function_for_vgrowth(X, default, mu)

Rules and equations
- EIIA = EIIAtotal - EIIAP
- A = 1 + PEP / KPfk_PEP + ADP / KPfk_ADP_b + AMP / KPfk_AMP_b
- B = 1 + ADP / KPfk_ADP_a + AMP / KPfk_AMP_a
- CraFBP = Cratotal * FBP^nCraFBP / (FBP^nCraFBP + KCraFBP^nCraFBP)
- Cra = Cratotal - CraFBP
- CrpcAMP = Crptotal * cAMP^nCrpcAMP / (cAMP^nCrpcAMP + KCrpcAMP^nCrpcAMP)
- Crp = Crptotal - CrpcAMP
- H = 10^(-pH) * 1000
- OP_FADH2 = vE_SDH * POratio_prime
- OP_NADH = (vE_GAPDH + vE_PDH + vE_aKGDH + vE_MDH) * POratio
- PdhRPYR = PdhRtotal * PYR^nPdhRPYR / (PYR^nPdhRPYR + KPdhRPYR^nPdhRPYR)
- PdhR = PdhRtotal - PdhRPYR
- QEda_pH = 1 + 2 * 10^(pH_Eda_m - pK_Eda) / (1 + 10^(pH - pK_Eda) + 10^(2 * pH_Eda_m - pH - pK_Eda))
- QEdd_pH = 1 + 2 * 10^(pH_Edd_m - pK_Edd) / (1 + 10^(pH - pK_Edd) + 10^(2 * pH_Edd_m - pH - pK_Edd))
- alphaGLC = GLCex / (GLCex + KPTS_GLC)
- alphaACE = ACEex / (ACEex + KAcs_ACE) * (1 - alphaGLC)
- SS_Mez = alphaGLC * SS_Mez_GLC + alphaACE * SS_Mez_ACE
- SS_Ppc = alphaGLC * SS_Ppc_GLC + alphaACE * SS_Ppc_ACE
- vATP = OP_NADH + OP_FADH2 - vE_Glk - vE_Pfk + vE_GAPDH + vE_Pyk - vE_Pps + vE_Ack - vE_Acs + vE_aKGDH - vE_Pck - vE_AceKki - vE_Cya
- mu = kATP * vATP
- vFum1_max = Fum * kFum1_cat
- vFum2_max = Fum * kFum2_cat
- vMDH1_max = MDH * kMDH1_cat
- vMDH2_max = MDH * kMDH2_cat
- vSDH1_max = SDH * kSDH1_cat
- vSDH2_max = SDH * kSDH2_cat

Functions
- Function_for_vG_sucAB(CrpcAMP, KsucAB_Crp, default, kexpr, mu, nsucAB, vsucAB_Crp_bound, vsucAB_Crp_unbound) = mu * kexpr * ((1 - CrpcAMP^nsucAB / (CrpcAMP^nsucAB + KsucAB_Crp^nsucAB)) * vsucAB_Crp_unbound + CrpcAMP^nsucAB / (CrpcAMP^nsucAB + KsucAB_Crp^nsucAB) * vsucAB_Crp_bound) / default
- Function_for_vPTS4(EIIAP, GLCex, KPTS_EIIA, KPTS_GLC, default, vPTS4_max) = vPTS4_max * EIIAP * GLCex / ((KPTS_EIIA + EIIAP) * (KPTS_GLC + GLCex)) / default
- Function_for_vNonPTS_medium(EIIA, GLCex, KNonPTS_I, KNonPTS_S, X, default, rho, vNonPTS_max) = vNonPTS_max * GLCex / (KNonPTS_S + (1 + EIIA / KNonPTS_I) * GLCex) * X / rho / default
- Function_for_vG_ppc(SS_Ppc, default, kdegr, mu) = (mu + kdegr) * SS_Ppc / default
- Function_for_vE_Pck(ADP, ATP, KPck_ADP_i, KPck_ATP_I, KPck_ATP_i, KPck_OAA, KPck_OAA_I, KPck_PEP, KPck_PEP_i, OAA, PEP, Pck, default, kPck_cat) = Pck * kPck_cat * OAA * ATP / ADP / (KPck_OAA * ATP / ADP + OAA * ATP / ADP + KPck_ATP_i * KPck_OAA / KPck_ADP_i + KPck_ATP_i * KPck_OAA / (KPck_PEP * KPck_ADP_i) * PEP + KPck_ATP_i * KPck_OAA / (KPck_PEP_i * KPck_ATP_I) * ATP / ADP * PEP + KPck_ATP_i * KPck_OAA / (KPck_ADP_i * KPck_OAA_I) * OAA) / default
- Function_for_vNonPTS(EIIA, GLCex, KNonPTS_I, KNonPTS_S, default, vNonPTS_max) = vNonPTS_max * GLCex / (KNonPTS_S + (1 + EIIA / KNonPTS_I) * GLCex) / default
- Function_for_vPTS1(EIIA, EIIAP, PEP, PYR, default, kPTS1, kmPTS1) = (kPTS1 * PEP * EIIA - kmPTS1 * PYR * EIIAP) / default
- Function_for_vG_pfkA(Cra, KpfkA_Cra, default, kexpr, mu, vpfkA_Cra_bound, vpfkA_Cra_unbound) = mu * kexpr * ((1 - Cra / (Cra + KpfkA_Cra)) * vpfkA_Cra_unbound + Cra / (Cra + KpfkA_Cra) * vpfkA_Cra_bound) / default
- Function_for_vPTS4_medium(EIIAP, GLCex, KPTS_EIIA, KPTS_GLC, X, default, rho, vPTS4_max) = vPTS4_max * EIIAP * GLCex / ((KPTS_EIIA + EIIAP) * (KPTS_GLC + GLCex)) * X / rho / default
- Function_for_vgrowth(X, default, mu) = mu * X / default
- Function_for_vG_pdh(Kpdh_PdhR, PdhR, default, kexpr, mu, vpdh_PdhR_bound, vpdh_PdhR_unbound) = mu * kexpr * ((1 - PdhR / (PdhR + Kpdh_PdhR)) * vpdh_PdhR_unbound + PdhR / (PdhR + Kpdh_PdhR) * vpdh_PdhR_bound) / default
- Function_for_vG_sdhCDAB(CrpcAMP, KsdhCDAB_Crp, default, kexpr, mu, nsdhCDAB, vsdhCDAB_Crp_bound, vsdhCDAB_Crp_unbound) = mu * kexpr * ((1 - CrpcAMP^nsdhCDAB / (CrpcAMP^nsdhCDAB + KsdhCDAB_Crp^nsdhCDAB)) * vsdhCDAB_Crp_unbound + CrpcAMP^nsdhCDAB / (CrpcAMP^nsdhCDAB + KsdhCDAB_Crp^nsdhCDAB) * vsdhCDAB_Crp_bound) / default
- Function_for_vE_Pyk(ADP, AMP, ATP, FBP, KPyk_ADP, KPyk_AMP, KPyk_ATP, KPyk_FBP, KPyk_PEP, LPyk, PEP, Pyk, default, kPyk_cat, nPyk) = Pyk * kPyk_cat * PEP * (PEP / KPyk_PEP + 1)^(nPyk - 1) * ADP / (KPyk_PEP * (LPyk * ((1 + ATP / KPyk_ATP) / (FBP / KPyk_FBP + AMP / KPyk_AMP + 1))^nPyk + (PEP / KPyk_PEP + 1)^nPyk) * (ADP + KPyk_ADP)) / default
- Function_for_vE_Ru5P(KRu5P_eq, RU5P, X5P, default, vRu5P_max) = vRu5P_max * (RU5P - X5P / KRu5P_eq) / default
- Function_for_vE_Pfk(A, ADP, ATP, B, F6P, KPfk_ADP_c, KPfk_ATP_s, KPfk_F6P_s, LPfk, Pfk, default, kPfk_cat, nPfk) = Pfk * kPfk_cat * ATP * F6P / ((ATP + KPfk_ATP_s * (1 + ADP / KPfk_ADP_c)) * (F6P + KPfk_F6P_s * A / B) * (1 + LPfk / (1 + F6P * B / (KPfk_F6P_s * A))^nPfk)) / default
- Function_for_vG_pckA(Cra, KpckA_Cra, default, kexpr, mu, vpckA_Cra_bound, vpckA_Cra_unbound) = mu * kexpr * ((1 - Cra / (Cra + KpckA_Cra)) * vpckA_Cra_unbound + Cra / (Cra + KpckA_Cra) * vpckA_Cra_bound) / default
- Function_for_vD_GOX(GOX, default, mu) = mu * GOX / default
- Function_for_vD_Glk(Glk, default, kdegr, mu) = (mu + kdegr) * Glk / default
- Function_for_vD_ICDH(ICDH, default, kdegr, mu) = (mu + kdegr) * ICDH / default
- Function_for_vD_ICDHP(ICDHP, default, kdegr, mu) = (mu + kdegr) * ICDHP / default
- Function_for_vD_ICIT(ICIT, default, mu) = mu * ICIT / default
- Function_for_vD_Icl(Icl, default, kdegr, mu) = (mu + kdegr) * Icl / default
- Function_for_vD_KDPG(KDPG, default, mu) = mu * KDPG / default
- Function_for_vD_MAL(MAL, default, mu) = mu * MAL / default
- Function_for_vD_MDH(MDH, default, kdegr, mu) = (mu + kdegr) * MDH / default
- Function_for_vD_MS(MS, default, kdegr, mu) = (mu + kdegr) * MS / default
- Function_for_vD_Mez(Mez, default, kdegr, mu) = (mu + kdegr) * Mez / default
- Function_for_vG_pykF(Cra, KpykF_Cra, default, kexpr, mu, vpykF_Cra_bound, vpykF_Cra_unbound) = mu * kexpr * ((1 - Cra / (Cra + KpykF_Cra)) * vpykF_Cra_unbound + Cra / (Cra + KpykF_Cra) * vpykF_Cra_bound) / default
- Function_for_vG_ppsA(Cra, KppsA_Cra, default, kexpr, mu, vppsA_Cra_bound, vppsA_Cra_unbound) = mu * kexpr * ((1 - Cra / (Cra + KppsA_Cra)) * vppsA_Cra_unbound + Cra / (Cra + KppsA_Cra) * vppsA_Cra_bound) / default